# FliA regulon

Organism: Desulfovibrio vulgaris str. Miyazaki F
Source: RegPrecise 3
Regulator type: Transcription factor
Size: 20 genes in 11 operons
Method: comparative genomics reconstruction; positions are relative to the first gene's start codon

Regulated operons:
- fliD-fliS-DvMF_2910-DvMF_2909-DvMF_2908-DvMF_2907. Site: TAAAGCCC-(12)-GCCGATAA at -127 (score 8). Genes: fliD (DvMF_2912): Flagellar hook-associated protein FliD; fliS (DvMF_2911): Flagellar biosynthesis protein FliS; DvMF_2910: glycosyl transferase, group 1 family protein; DvMF_2909: hypothetical protein; DvMF_2908: MJ0042 family finger-like protein; DvMF_2907: conserved hypothetical protein.
- DvMF_2586-flgM. Sites: TAATGTTT-(11)-GCCGATAG at -152 (score 7.7); TAAAGTTC-(12)-GCCGATAG at -49 (score 8.3). Genes: DvMF_2586: hypothetical protein; flgM (DvMF_2585): negative regulator of flagellin synthesis FlgM.
- flaD. Site: TATAGTTT-(11)-GCCGAAAA at -112 (score 7). Genes: flaD (DvMF_2950): flagellin, putative.
- flaD. Site: TAAAGCGT-(11)-GCCGATAC at -151 (score 7.4). Genes: flaD (DvMF_0786): flagellin, putative.
- DvMF_1474. Site: TAAAGCTT-(11)-GCCGATAC at -68 (score 8.1). Genes: DvMF_1474: flagellin domain protein.
- DvMF_3073. Site: TAATGTTT-(11)-TCCGATAT at -66 (score 7.2). Genes: DvMF_3073: methyl-accepting chemotaxis protein.
- DvMF_0893-DvMF_0892. Site: TAAAGCAA-(11)-GCCGATGA at -81 (score 7.4). Genes: DvMF_0893: hypothetical protein; DvMF_0892: conserved domain protein.
- DvMF_0115-DvMF_0114-DvMF_0113. Site: TCAAGCTT-(11)-GCCGATAG at -187 (score 7.5). Genes: DvMF_0115: lipoprotein, putative; DvMF_0114: hypothetical protein; DvMF_0113: Peptidoglycan-binding domain 1 protein.
- DvMF_1334. Site: TAAAGTTT-(11)-GCCGATGA at -67 (score 8.2). Genes: DvMF_1334: response regulator receiver protein.
- DvMF_1333. Site: TAAAGTTC-(11)-GCCGATGG at -83 (score 8). Genes: DvMF_1333: conserved hypothetical protein.
- DvMF_0774. Site: TAAAGATG-(11)-ACCGATAC at -179 (score 7.4). Genes: DvMF_0774: chemotaxis protein CheA.

Biological process: Motility
Regulator family: Sigma70
Regulator locus tag: DvMF_2011
Regulog: FliA - Desulfovibrionales
